# Probable methyltransferase TARBP1 (gene TARBP1, UniProt Q13395, HMDBP09040, locus 1q42.3); also called TAR RNA-binding protein 1, TAR RNA-binding protein of 185 kDa, TRP-185

Organism: Homo sapiens
EC: 2.1.1.34
Location: Cytoplasmic
General function: Involved in binding
Specific function: Probable S-adenosyl-L-methionine-dependent methyltransferase which methylates RNA molecules such as tRNAs. In case of infection by HIV-1, it binds to the loop region of TAR RNA, a region also bound by RNA polymerase II. Binding of TARBP1 and RNA polymerase II to HIV-1 TAR RNA is mutually exclusive, suggesting that TARBP1 may function alone or in conjunction with HIV-1 Tat to disengage RNA polymerase II from HIV-1 TAR RNA. May act by methylating HIV-1 TAR RNA
Domains: SpoU_methylase (PF00588)

## Associated metabolites
S-Adenosylmethionine

## Gene Ontology
Function: rna methyltransferase activity; rna binding; transferase activity; binding; catalytic activity; nucleic acid binding; transferase activity, transferring one-carbon groups; methyltransferase activity
Process: rna processing; metabolic process; rna metabolic process; cellular macromolecule metabolic process; macromolecule metabolic process

## References
PMID 16710414, PMID 18691976, PMID 19413330, PMID 8846792, PMID 7638159, PMID 8626763